Kinetic measurements of one enzymatic reaction
Lactobacillus johnsonii: choloylglycine hydrolase (EC 3.5.1.24), cbsHbeta (P97038). Source: Characterization and purification of bile salt hydrolase from Lactobacillus sp. strain 100-100 (PMID 2376558).
  - forward direction; pH 5, 37 °C; Vmax 0.0008833 mol s^-1 g^-1, concentration(unknown compound) 0.00155 mg/ml, Km(Taurocholate) 0.00095 M
Lactobacillus johnsonii: choloylglycine hydrolase (EC 3.5.1.24), Q9F660. Source: Characterization and purification of bile salt hydrolase from Lactobacillus sp. strain 100-100 (PMID 2376558).
  - forward direction; pH 5, 37 °C; Km(Taurocholate) 0.00076 M, Vmax 0.0002833 mol s^-1 g^-1, concentration(unknown compound) 0.0027 mg/ml

Reaction: H2O + Taurocholate <-> Taurine + 3alpha,7alpha,12alpha-Trihydroxy-5beta-cholanate (SABIO-RK)
Pathways: Metabolic pathways; Primary bile acid biosynthesis
KEGG Reaction: R02797
MetaNetX Reaction: MNXR147836
Rhea Reaction: 47111
MetaCyc Reaction: RXN-17385